Pathway: L-tryptophan biosynthesis
Organism: Thermosynechococcus vestitus (strain NIES-2133 / IAM M-273 / BP-1)

Class: Amino-acid biosynthesis

Sub-pathway: L-tryptophan from chorismate
Step 2 of 5: Anthranilate phosphoribosyltransferase, gene trpD (tll1714), UniProt Q8DI76, EC 2.4.2.18
  N-(5-phospho-beta-D-ribosyl)anthranilate + diphosphate = 5-phospho-alpha-D-ribose 1-diphosphate + anthranilate [RHEA:11768]
  Cofactors: Mg(2+)
  Evidence for the pathway: by sequence model
Step 3 of 5: N-(5'-phosphoribosyl)anthranilate isomerase, gene trpF (tll2272), UniProt Q8DGP3, EC 5.3.1.24
  N-(5-phospho-beta-D-ribosyl)anthranilate = 1-(2-carboxyphenylamino)-1-deoxy-D-ribulose 5-phosphate [RHEA:21540]
  Evidence for the pathway: by sequence model
Step 5 of 5: Tryptophan synthase alpha chain, gene trpA (tll0439), UniProt Q8DLN9, EC 4.2.1.20
  (1S,2R)-1-C-(indol-3-yl)glycerol 3-phosphate + L-serine = D-glyceraldehyde 3-phosphate + L-tryptophan + H2O [RHEA:10532]
  Evidence for the pathway: by sequence model
Step 5 of 5: Tryptophan synthase beta chain, gene trpB (tll2475), UniProt Q8DG49, EC 4.2.1.20
  (1S,2R)-1-C-(indol-3-yl)glycerol 3-phosphate + L-serine = D-glyceraldehyde 3-phosphate + L-tryptophan + H2O [RHEA:10532]
  Cofactors: pyridoxal 5'-phosphate
  Evidence for the pathway: by sequence model
